ALPL
Type: protein
Organism: Homo sapiens
Identifier: P05186
Protein name: Alkaline phosphatase, tissue-nonspecific isozyme

Targets:
ALPL up-regulates Bone_mineralization (phenotype) (indirect). PMID 19049325
ALPL down-regulates the activity of MAPT by dephosphorylation. PMID 24646911
ALPL down-regulates the activity of SPP1 by dephosphorylation. PMID 23427088